glyA
Escherichia coli K-12 MG1655, RegulonDB 14.5

Location: 2684254-2685507, reverse strand
Promoter sequences: the transcription start is the capital letter

Genes in order:
1. glyA (b2551): serine hydroxymethyltransferase

Transcription units:
- glyA, from promoter glyAp (sigma70), start -67 from glyA, sequence cgtttgcgtaaattcctttgtcaagacctgttatcgcacaatgattcggttatactgttcGccgttgtccaacaggaccgc; activated by MetR-L-homocysteine; repressed by MetR-L-homocysteine, PurR-hypoxanthine; ends at a mapped terminator. Unrated evidence, PMID 1490614, 7608086, 9767577, 8900067, 23824318.
